Pyrrolidonecarboxylic Acid
Homo sapiens, Comparative Toxicogenomics Database, MeSH D011761

Interactions in context:
- DEK protein results in decreased chemical synthesis of and results in increased uptake of Pyrrolidonecarboxylic Acid (PMID 28558019)

Effects on cell and tissue processes:
- [Uranium affects amino acid biosynthetic process] which results in decreased abundance of Pyrrolidonecarboxylic Acid, in Kidney Tubules, Proximal, Epithelial Cells, Cell Line (PMID 35525329)
- [[Melatonin co-treated with ortho-topolin riboside] affects amino acid metabolic process] which results in decreased abundance of Pyrrolidonecarboxylic Acid, in A549 Cells (PMID 38325522)
- [ortho-topolin riboside affects amino acid metabolic process] which results in decreased abundance of Pyrrolidonecarboxylic Acid, in Lung, Cell Line (PMID 35066937)
- [ortho-topolin riboside affects amino acid metabolic process] which results in decreased abundance of Pyrrolidonecarboxylic Acid, in A549 Cells (PMID 38325522)
- [ortho-topolin riboside affects amino acid metabolic process] which results in increased abundance of Pyrrolidonecarboxylic Acid, in Lung, Cell Line, Tumor (PMID 35066937)
- [ortho-topolin riboside affects amino acid metabolic process] which results in increased abundance of Pyrrolidonecarboxylic Acid, in A549 Cells (PMID 35066937)
- [sodium arsenite affects amino acid metabolic process] which results in increased abundance of Pyrrolidonecarboxylic Acid, in Hep G2 Cells (PMID 38734222)
- [[Vehicle Emissions results in increased abundance of Air Pollutants] which affects cellular metabolic process] which affects the abundance of Pyrrolidonecarboxylic Acid, in Lung (PMID 37141245)
- [perfluorooctanoic acid affects glutamate metabolic process] which results in decreased abundance of Pyrrolidonecarboxylic Acid, in Neurons, Cell Line, Tumor (PMID 34029635)
- [[Plasticizers co-treated with Cosmetics co-treated with Flame Retardants co-treated with perfluorooctanoic acid co-treated with Phytoestrogens] affects glutamate metabolic process] which affects the abundance of Pyrrolidonecarboxylic Acid, in MCF-7 Cells (PMID 33325755)
- [[Polystyrenes results in increased abundance of Microplastics] which affects metabolic process] which results in increased abundance of Pyrrolidonecarboxylic Acid, in Liver, Epithelial Cells, Cell Line, Transformed (PMID 38065500)
